Reaction: L-fuculose (MNXM1101253) [side 1] + H(+) (MNXM1) [side 1] + ADP (MNXM40333) [side 1] + phosphate (MNXM9) [side 1] = L-fuculose (MNXM1101253) [side 2] + ATP (MNXM3) [side 1] + H2O (WATER) [side 1]
Mass and charge balanced. Transport between compartments.
Compounds:
- L-fuculose (MNXM1101253; chebi:17617), C6H12O5, charge 0, SMILES C[C@H](O)[C@@H](O)[C@@H](O)C(=O)CO
- H(+) (MNXM1; mnx:PROTON), H, charge 1, SMILES [H+]
- ADP (MNXM40333; chebi:456216), C10H12N5O10P2, charge -3, SMILES NC1=NC=NC2=C1N=CN2[C@@H]1O[C@H](COP(=O)([O-])OP(=O)([O-])[O-])[C@@H](O)[C@H]1O
- phosphate (MNXM9; chebi:43474), HO4P, charge -2, SMILES [H]OP(=O)([O-])[O-]
- ATP (MNXM3; chebi:30616), C10H12N5O13P3, charge -4, SMILES NC1=NC=NC2=C1N=CN2[C@@H]1O[C@H](COP(=O)([O-])OP(=O)([O-])OP(=O)([O-])[O-])[C@@H](O)[C@H]1O
- H2O (WATER; mnx:WATER), H2O, charge 0, SMILES [H]O[H]

The same reaction in each source database:
- ModelSEED: H2O [inside] + ATP [inside] + L-Fuculose [outside] = ADP [inside] + Phosphate [inside] + H+ [inside] + L-Fuculose [inside]

Names: monosaccharide-transporting ATPase; 3.6.3.17-RXN.ce.metaexp.L-FUCULOSE_L-FUCULOSE; ATP phosphohydrolase (monosaccharide-importing)
EC numbers: 3.6.3.17 (Transferred entry: 7.5.2.8)
Source identifiers: ModelSEED rxn18461
MetaNetX MNXR174781
